Reaction: C142 Medium chain length Polyhydroxyalkanoate (MNXM1092043) [side 1] = C142 Medium chain length Polyhydroxyalkanoate (MNXM1092043) [side 2]
Mass and charge balanced. Transport between compartments.
Compounds:
- C142 Medium chain length Polyhydroxyalkanoate (MNXM1092043; biggM:C142PHA)

The same reaction in each source database:
- BiGG: C142 Medium chain length Polyhydroxyalkanoate [model boundary] = C142 Medium chain length Polyhydroxyalkanoate [cytosol]

Names: C142PHA demand

Source identifiers: BiGG DM_C142PHA_c
MetaNetX MNXR155873
